RHEA:19329: nuatigenin 3beta-glucosyltransferase

Enzyme classification: EC 2.4.1.192, nuatigenin 3beta-glucosyltransferase
Equation: nuatigenin + UDP-alpha-D-glucose = nuatigenin 3-beta-D-glucopyranoside + UDP + H(+)
Left side:
- nuatigenin: CHEBI:15574; formula C27H42O4, charge 0; SMILES C[C@H]1[C@H]2[C@H](C[C@H]3[C@@H]4CC=C5C[C@@H](O)CC[C@]5(C)[C@H]4CC[C@]23C)O[C@]12CC[C@@](C)(CO)O2
- UDP-alpha-D-glucose [UDP-α-D-glucose(2−)]: CHEBI:58885; formula C15H22N2O17P2, charge -2; SMILES O=c1ccn([C@@H]2O[C@H](COP(=O)([O-])OP(=O)([O-])O[C@H]3O[C@H](CO)[C@@H](O)[C@H](O)[C@H]3O)[C@@H](O)[C@H]2O)c(=O)[nH]1
Right side:
- nuatigenin 3-beta-D-glucopyranoside [nuatigenin 3-β-D-glucopyranoside]: CHEBI:15575; formula C33H52O9, charge 0; SMILES C[C@H]1[C@H]2[C@H](C[C@H]3[C@@H]4CC=C5C[C@@H](O[C@@H]6O[C@H](CO)[C@@H](O)[C@H](O)[C@H]6O)CC[C@]5(C)[C@H]4CC[C@]23C)O[C@]12CC[C@@](C)(CO)O2
- UDP [UDP(3−)]: CHEBI:58223; formula C9H11N2O12P2, charge -3; SMILES O=c1ccn([C@@H]2O[C@H](COP(=O)([O-])OP(=O)([O-])[O-])[C@@H](O)[C@H]2O)c(=O)[nH]1
- H(+) [hydron]: CHEBI:15378; formula H, charge 1; SMILES [H+]
Reaction SMILES (left to right): [H][C@@]12C/C=C3/C[C@@H](O)CC[C@]3(C)[C@@]1([H])CC[C@@]1(C)[C@@]2([H])C[C@]2([H])O[C@]3(CC[C@@](C)(CO)O3)[C@@H](C)[C@]12[H].O=C1C=CN([C@@H]2O[C@H](COP(=O)([O-])OP(=O)([O-])O[C@H]3O[C@H](CO)[C@@H](O)[C@H](O)[C@H]3O)[C@@H](O)[C@H]2O)C(=O)N1>>[H][C@@]12C/C=C3/C[C@@H](O[C@@H]4O[C@H](CO)[C@@H](O)[C@H](O)[C@H]4O)CC[C@]3(C)[C@@]1([H])CC[C@@]1(C)[C@@]2([H])C[C@]2([H])O[C@]3(CC[C@@](C)(CO)O3)[C@@H](C)[C@]12[H].O=C1C=CN([C@@H]2O[C@H](COP(=O)([O-])OP(=O)([O-])[O-])[C@@H](O)[C@H]2O)C(=O)N1.[H+]
Status: approved, chemically balanced.
Gene Ontology function: GO:0047248 nuatigenin 3-beta-glucosyltransferase activity
Cross-references: MetaCyc 2.4.1.192-RXN; KEGG R04577
Comment: Published in: Kalinowska, M. and Wojciechowski, Z.A. Enzymatic-synthesis of nuatigenin 3-beta-D-glucoside in oat (Avena sativa) leaves. Phytochemistry 25 (1986) 2525–2529. Kalinowska, M. and Wojciechowski, Z.A. Subcellular-localization of UDPG-nuatigenin glucosyltransferase in oat leaves. Phytochemistry 26 (1987) 353–357.
Specific form of: a sterol + UDP-alpha-D-glucose = a sterol 3-beta-D-glucoside + UDP + H(+) (RHEA:22724)

Enzymes curated in Swiss-Prot (1 proteins, 1 organisms):
- Solanum aculeatissimum (Dutch eggplant) (Solanum khasianum): GT4A, Nuatigenin 3-beta-glucosyltransferase (Q5H861; physiological direction left-to-right; experimental; PMID:15821879)

Literature: PMID:15821879
